delphinidin diglucoside biosynthesis (acyl-glucose dependent)

Organisms with evidence: Agapanthus africanus, Delphinium grandiflorum, Dianthus caryophyllus
Source: PlantCyc 17.0

Identifier: PWY-7260
Pathway class: Anthocyanin Biosynthesis
Linked pathways: delphinidin-3-O-β-D-glucoside -> anthocyanidin 3-malylglucoside biosynthesis (acyl-glucose dependent) -> anthocyanin biosynthesis (delphinidin 3-O-glucoside)
Expected taxonomic range: Magnoliopsida
References: PMID 11511673, 11140528, 18343601, 15907963, 10724183, 20971893, 22048706, 22673029

Summary:
Anthocyanin biosynthesis is a crucial biochemical process involved in the flower development of many angiosperms. Flavonoid pigments provide the means to attract pollinators through bright colors and/or certain color patterns [PMID 11511673]. Research over the last decades on anthocyanin biosynthesis has led to the discovery of many genes involved in the pathway. Advanced gene technologies enabled molecular breeding of flower colors in many commercially valuable ornamental species such as carnation resulting in novel and intriguing colors and hues. Anthocyanins are most often decorated with glucose or other sugar moieties at the 3-position (A-ring) and the 5- and 7-position of the C-ring. Among the most prominent anthocyanins in Dianthus caryophyllus (carnation) are cyclic 3,5-malyl anthocyanins (-O-4,6, -O-4,6) [PMID 11140528]. However, the 5-O-glucosylation had not yet been elucidated. Likewise in Delphinium the main anthocyanin, i.e. cyanodelphin, a tetra p-hydroxybenzoated anthocyanin is glucosylated at both 3 and 7 position but the 7-O-glucosylation remained unresolved as well. The monocotyledone Agapanthus africanus, a popular ornamental plant because of the blue and white flower colors which also is frequently used as a traditional medicine in South Africa has become the object of major studies regarding relevant pharmacological properties [PMID 18343601, 15907963]. The two main anthocyanins are 3,7-glucosylated delphinidin coumaroyl glucoside linked to a variety of kaempferol glycosides [PMID 10724183]. Despite the taxonomic distance between the species mentioned above, i.e. the dicotyledones carnation (Caryophyllacea) and delphinium (Ranunculaceae) and the monocotyledone Agapanthus (Amaryllidaceae) all species have glucosyltransferases that realize either the 5-O- or 7-O-glucosylation. Instead of the usual sugar donor UDP-α-D-glucose the glucosyltransferases utilize acyl-glucoses such as the benzoyl-glucose derivatives 1-O-vanilloyl-β-D-glucose, 1-O-4-hydroxybenzoyl-β-D-glucose and 1-O-feruloyl-β-D-glucose and the hydroxycinnamoyl-glucose derivatives 1-O-feruloyl-β-D-glucose and 1-O-sinapoyl-β-D-glucose as glucose donors [PMID 20971893, 22048706, 22673029]. The acyl-glucose dependent glucosyltransferases (AAGTs) belong in the glycosyl hydroxylase (GH) 1 family and show significant amino acid sequence identities across the taxonomic range indicating that the AAGTs evolved before the divergence of monocots and dicots. The AAGTs very position specifically (either A5 - AA5GT or A7 - AA7GT) glucosylate anthocyanidin 3-O-glucosides such as cyanidin-3-O-β-D-glucoside (see cyanidin diglucoside biosynthesis (acyl-glucose dependent)), pelargonidin-3-O-β-D-glucoside (see pelargonidin diglucoside biosynthesis (acyl-glucose dependent)) and delphinidin-3-O-β-D-glucoside (this pathway). According to the structural properties, the AAGTs belong to the glycosyl hydroxylases, however their β-glucosidase activity is only 4 - 6% of the corresponding glucosyltransferase activity emphasizing a novel enzymatic property probably developed over the course of evolution of their host species [PMID 20971893, 22048706, 22673029]. Various genes in Arabidopsis thaliana have also been identified as candidates for acyl-dependent anthocyanin 5 and 7 glucosyltransferases but their molecular function remains to be shown experimentally.

Reactions in order:
1. delphinidin-3-O-β-D-glucoside + 1-O-feruloyl-β-D-glucose => delphinidin 3,7-di O-β-D-glucoside + ferulate (EC 2.4.1.300; RXN-14448)
   enzyme: delphinidin 3-O-glucoside 7-O-glucosyltransferase (acyl-glucose dependent) [Agapanthus africanus], encoded by AA7GT; evidence: PMID 22673029. Note: Using degenerated primers based on peptide sequences from the purified Dianthus caryophyllus anthocyanidin 3-O-glucoside 5-O-glucosyltransferase (acyl-glucose dependent) the cDNA for an anthocyanin 7-O-glucosyltransferase was obtained from petals of Agapanthus africanus (lily of the Nile) and recombinant expressed in Escherichia coli. The Agapanthus AA7GT showed a high amino acid sequence similarity (58%) with the anthocyanidin 3-O-glucoside 7-O-glucosyltransferase (acyl-glucose dependent) isolated from Delphinium grandiflorum. The unpurified recombinant anthocyanin 7-O-glucosyltransferase (AA7GT) was shown to glucosylate anthocyanidin 3-O-glucoside such as cyanidin-3-O-β-D-glucoside, pelargonidin-3-O-β-D-glucoside and delphinidin-3-O-β-D-glucoside forming the corresponding cyanidin 3,7-di-O-β-D-glucoside, pelargonidin 3,7-di-O-β-D-glucoside and delphinidin 3,7-di O-β-D-glucoside. However, the enzyme cannot use anthocyanidin 3,5-diglucoside indicating the high specificity for anthocyanidin 3-O-monoglucoside and the 7-O-position of the A-ring. The enzyme was able to utilize various acyl-glucose molecules, including benzoyl-glucose derivatives such as 1-O-vanilloyl-β-D-glucose, 1-O-4-hydroxybenzoyl-β-D-glucose and 1-O-feruloyl-β-D-glucose as glucose donors. This is the first acyl-glucose dependent anthocyanidin 3-O-glucoside 7-O-glucosyltransferase described in a monocotyledonous plant. The anthocyanin 7-O-glucosyltransferase (AA7GT) specifically transfers glucose to the 7-position of the A-ring and to no other position of the anthocyanidins. The structural composition, i.e. conserved motifs and nucleophilic glutamic acid residues of the enzyme characterizes it as a GH1 (glycoside hydrolase) enzyme. However, the in vitro activity of AA7GT is the transfer of a glucose from an acyl-glucose donor to the 7-O-position of an anthocyanidin 3-O-glucoside. During flower development AA7GT is highly expressed in petals however later than other genes involved in anthocyanin biosynthesis. There was no expression been found in stems and peduncles of Agapanthus. The AA7GT is probably localized in the vacuole as indicated by the putative vacuole transit peptide sequence found in the protein. The high structural and functional similarity with the dicotyledonous AA7GT of Delphinium grandiflorum indicates that the acyl-glucose dependent anthocyanidin 3-O-glucosyltransferases of the GH (glycosyl hydrolase) 1 group may have been evolved before the divergence of monocots and dicots.
2. delphinidin-3-O-β-D-glucoside + 1-O-vanilloyl-β-D-glucose => delphinidin 3,7-di O-β-D-glucoside + vanillate (EC 2.4.1.300; RXN-14442)
   enzyme: delphinidin 3-O-glucoside 5-O-glucosyltransferase (acyl-glucose dependent) [Delphinium grandiflorum], encoded by AA7GT; evidence: PMID 20971893. Note: The 7-O-glucosylation of anthocyanins has been described in petals of delphinium (Delphinium grandiflorum), Cineraria, Himalayan blue poppy (Meconopsis grandis), and anemone (Anemone coronaria) flowers The activity of an anthocyanin 5-O-glucosyltransferase has been identified, purified and characterized from petals of Dianthus caryophyllus (carnation). Using degenerated primers based on peptide sequences from the purified anthocyanin 5-O-glucosyltransferase (AA5GT) the cDNA for an anthocyanin 7-O-glucosyltransferase was obtained from petals of Delphinium grandiflorum and recombinant expressed in Escherichia coli. The recombinant anthocyanin 7-O-glucosyltransferase (BGLUL) was shown to glucosylate anthocyanidin 3-O-glucoside such as cyanidin-3-O-β-D-glucoside, pelargonidin-3-O-β-D-glucoside and delphinidin-3-O-β-D-glucoside into cyanidin 3,7-di-O-β-D-glucoside, pelargonidin 3,7-di-O-β-D-glucoside and delphinidin 3,7-di O-β-D-glucoside, respectively. The enzyme was able to utilize various acyl-glucose molecules, including benzoyl-glucose derivatives such as 1-O-vanilloyl-β-D-glucose and 1-O-4-hydroxybenzoyl-β-D-glucose as glucose donors. Interestingly, the anthocyanin 7-O-glucosyltransferase (BGLUL) specifically transfers glucose to the 7-position of the A-ring and to no other position of the anthocyanidins. The structural composition, i.e. conserved motifs and nucleophilic glutamic acid residues of the enzyme characterizes it as a GH1 (glycoside hydrolase) enzyme. However, the in vitro activity of BGLUL is clearly the transfer of a glucose from an acyl-glucose to the 7-O-position of an anthocyanidin 3-O-glucoside. Although the enzyme acts as β-glucosidase only on acyl-glucoses and cyanidin 3,7-di-O-β-D-glucoside yielding cyanidin-3-O-β-D-glucoside its relative activity in comparison to the glucosyltransferase activity is considerably lower (4%). It is proposed that the unusual properties of the enzyme have been arisen as an evolutionary adaption to the host plant. The BGLUL is probably localized in the vacuole as indicated by the putative vacuole transit peptide sequence found in the protein and also according to the appearance of the green fluorescent protein (GFP)-BGLUL fusion construct in vacuoles of onion cells.
3. delphinidin-3-O-β-D-glucoside + 1-O-vanilloyl-β-D-glucose => delphinidin 3,5-di-O-β-D-glucoside + vanillate (EC 2.4.1.299; RXN-14441)
   enzyme: delphinidin 3-O-glucoside 5-O-glucosyltransferase (acyl-glucose dependent) [Dianthus caryophyllus], encoded by AA5GT; evidence: PMID 20971893, 22048706. Note: The activity of an anthocyanin 5-O-glucosyltransferase has been identified, purified and characterized from petals of Dianthus caryophyllus (carnation). Using degenerated primers based on peptide sequences from the purified anthocyanin 5-O-glucosyltransferase (AA5GT) the cDNA was obtained and recombinant expressed in Escherichia coli. The recombinant anthocyanin 5-O-glucosyltransferase (BGLUL) was shown to glucosylate anthocyanidin 3-O-glucoside such as cyanidin-3-O-β-D-glucoside, pelargonidin-3-O-β-D-glucoside and delphinidin-3-O-β-D-glucoside into cyanidin 3,5-di-O-β-D-glucoside, pelargonidin-3,5-di-O-β-D-glucoside and delphinidin 3,5-di-O-β-D-glucoside, respectively. The enzyme was able to utilize various acyl-glucose molecules, including benzoyl-glucose derivatives such as 1-O-vanilloyl-β-D-glucose and the hydroxycinnamoyl-glucose derivatives 1-O-feruloyl-β-D-glucose and 1-O-sinapoyl-β-D-glucose as glucose donors. The function as anthocyanin 5-O-glucosyltransferase has also been proven through introducing BGLUL via microprojectile bombardment into the petals of a mutant carnation unable to synthesize 5-O-anthocyanidins. After the BGLUL transfer the mutant carnation showed bright fluorescence which is the exclusive property only 5-O-anthocyanidins possess indicating the successful glucosylation at the 5-position. Interestingly, the anthocyanin 5-O-glucosyltransferase (BGLUL) specifically transfers glucose to the 5-position of the A-ring and to no other position of the anthocyanidins. The structural composition, i.e. conserved motifs and nucleophilic glutamic acid residues of the enzyme characterizes it as a GH1 (glycoside hydrolase) enzyme. However, the in vitro activity of BGLUL is clearly the transfer of a glucose from an acyl-glucose to the 5-O-position of an anthocyanidin 3-O-glucoside glucoside. The structure of the gene has been investigated in more detail showing that it consists of 12 exons and 11 introns. Although the enzyme acts as β-glucosidase only on acyl-glucose and cyanidin 3,5-di-O-β-D-glucoside yielding cyanidin-3-O-β-D-glucoside its relative activity in comparison to the glucosyltransferase activity is considerably lower (6%). It is proposed that the unusual properties of the enzyme have been arisen as an evolutionary adaption to the host plant. The BGLUL is probably localized in the vacuole as indicated by the putative vacuole transit peptide sequence found in the protein and also according to the appearance of the green fluorescent protein (GFP)-GULUL fusion construct in vacuoles of onion cells.
   enzyme: delphinidin 3-O-glucoside 5-O-glucosyltransferase (acyl-glucose dependent) [Dianthus caryophyllus], gene not recorded (protein anthocyanidin 3-O-glucoside 5-O-glucosyltransferase); evidence: PMID 20971893. Note: The activity of an anthocyanin 5-O-glucosyltransferase has been identified, purified and characterized from petals of Dianthus caryophyllus (carnation). The purified anthocyanin 5-O-glucosyltransferase (AA5GT) was shown to glucosylate anthocyanidin 3-O-glucoside such as cyanidin-3-O-β-D-glucoside, pelargonidin-3-O-β-D-glucoside and delphinidin-3-O-β-D-glucoside into cyanidin 3,5-di-O-β-D-glucoside, pelargonidin-3,5-di-O-β-D-glucoside and delphinidin 3,5-di-O-β-D-glucoside, respectively. The enzyme was able to utilize various acyl-glucose molecules, including benzoyl-glucose derivatives such as 1-O-vanilloyl-β-D-glucose and the hydroxycinnamoyl-glucose derivatives 1-O-feruloyl-β-D-glucose and 1-O-sinapoyl-β-D-glucose as glucose donors.

Genes (2): AA7GT, AA5GT
